The methionine metabolic pathway in Gram-positive bacteria
Comparative genomics of the methionine metabolism in Gram-positive bacteria: a variety of regulatory systems. Dmitry A. Rodionov, et al. Nucleic Acids Res. 2004;32(11):3340-3353. PMC443535, Figure 1

The methionine metabolic pathway in Gram-positive bacteria. The common gene names from B.subtilis, E.coli and Leptospira interrogans are used. Genes whose function was assigned in this study are indicated by asterisks. Different parts of the pathway are marked by colors: methionine biosynthesis, red and magenta; SAM synthesis, black; methionine salvage, gray; SAM recycling, green; reverse transsulfuration pathway for cysteine synthesis, brown; methionine and methylthioribose transport, blue.

Candidate Homo sapiens genes, from OCR of the figure and alias matching: ACSM3, MTR, BHMT, METTL2B
